Biosynthesis of aquimarin A, aquimarin B, aquimarin C, aquimarin D and 4 more in Aquimarina sp. Aq135

Organism: Aquimarina sp. Aq135 (NCBI taxon 1191734)
Biosynthetic class: NRPS, Type I; PKS
Locus: CAKLCA010000002.1, positions 1671064-1727828
Annotation: completeness unknown, quality questionable, entry retired (Missing gene annotations).

Compounds
- aquimarin A
- aquimarin B
- aquimarin C
- aquimarin D
- aquimarin E
- aquimarin F
- aquimarin G
- aquimarin H

References: PMID 34918870, doi:10.1002/anie.202115802